ModelSEED model template for fungi. Each reaction is followed by the functional roles that bring it into a model.

NH3 + 2-Oxoglutarate <=> H2O + 4-Oxoglutaramate (rxn00201; gapfilling)
2-Oxoglutarate + L-Histidine <=> L-Glutamate + Imidazole pyruvate (rxn00862; conditional)
L-Glutamate + Formamide => H2O + N-Formimino-L-glutamate (rxn01639; conditional)
  requires: Formiminoglutamase (EC 3.5.3.8)
H2O + N-Formimino-L-glutamate <=> NH3 + N-Formyl-L-glutamate (rxn01640; conditional)
  requires: Formiminoglutamic iminohydrolase (EC 3.5.3.13)
ATP + H+ + PRPP => PPi + Phosphoribosyl-ATP (rxn00789; conditional)
  requires: ATP phosphoribosyltransferase (EC 2.4.2.17) OR (ATP phosphoribosyltransferase regulatory subunit (EC 2.4.2.17) AND ATP phosphoribosyltransferase catalytic subunit (EC 2.4.2.17))
H2O + Phosphoribosyl-ATP => PPi + 2 H+ + Phosphoribosyl-AMP (rxn02834; conditional)
  requires: (Phosphoribosyl-ATP pyrophosphatase (EC 3.6.1.31) AND Phosphoribosyl-AMP cyclohydrolase (EC 3.5.4.19)) OR phosphoribosyl-ATP diphosphatase (EC 3.6.1.31)
H2O + Phosphoribosyl-AMP <=> phosphoribosylformiminoaicar-phosphate (rxn02835; conditional)
  requires: Phosphoribosyl-ATP pyrophosphatase (EC 3.6.1.31) AND Phosphoribosyl-AMP cyclohydrolase (EC 3.5.4.19)
phosphoribosylformiminoaicar-phosphate <=> phosphoribulosylformimino-AICAR-phosphate (rxn03175; conditional)
  requires: Phosphoribosylformimino-5-aminoimidazole carboxamide ribotide isomerase (EC 5.3.1.16) OR 1-(5-phosphoribosyl)-5-[(5-phosphoribosylamino)methylideneamino]imidazole-4-carboxamide isomerase (EC 5.3.1.16)
L-Glutamine + phosphoribulosylformimino-AICAR-phosphate => L-Glutamate + D-erythro-imidazol-glycerol-phosphate + AICAR (rxn03135; conditional)
  requires: Imidazole glycerol phosphate synthase amidotransferase subunit (EC 2.4.2.-) AND Imidazole glycerol phosphate synthase cyclase subunit (EC 4.1.3.-)
D-erythro-imidazol-glycerol-phosphate => H2O + imidazole acetol-phosphate (rxn02473; conditional)
  requires: Imidazoleglycerol-phosphate dehydratase (EC 4.2.1.19)
2-Oxoglutarate + L-histidinol-phosphate <=> L-Glutamate + imidazole acetol-phosphate (rxn02320; conditional)
  requires: Biosynthetic Aromatic amino acid aminotransferase beta (EC 2.6.1.57) AND Histidinol-phosphate aminotransferase (EC 2.6.1.9)
S-Adenosyl-homocysteine + H+ + 1-Methylhistidine <=> S-Adenosyl-L-methionine + L-Histidine (rxn00860; conditional)
2 H+ + L-Histidine <=> CO2 + Histamine (rxn00866; conditional)
  requires: histidine decarboxylase (EC 4.1.1.22)
H2O + O2 + Histamine <=> NH3 + H2O2 + H+ + Imidazole acetaldehyde (rxn01550; conditional)
H2O + NAD + Imidazole acetaldehyde => NADH + H+ + 4-Imidazoleacetate (rxn02853; conditional)
  requires: Aldehyde dehydrogenase (EC 1.2.1.3)
NADH + O2 + 4-Imidazoleacetate <=> H2O + NAD + Imidazolone acetate (rxn02854; conditional)
N-Formimino-L-aspartate <=> H2O + Imidazolone acetate (rxn02942; conditional)
H2O + N-Formimino-L-aspartate <=> NH3 + N-Formyl-L-aspartate (rxn02282; conditional)
S-Adenosyl-L-methionine + Carnosine <=> S-Adenosyl-homocysteine + H+ + Anserine (rxn01546; conditional)
H2O + 4-Imidazolone-5-propanoate => N-Formimino-L-glutamate (rxn01642; conditional)
  requires: Imidazolonepropionase (EC 3.5.2.7)
4-Imidazolone-5-propanoate <=> H2O + Urocanate (rxn02085; conditional)
  requires: Urocanate hydratase (EC 4.2.1.49)
L-Histidine => NH3 + Urocanate (rxn00867; conditional)
  requires: Histidine ammonia-lyase (EC 4.3.1.3)
H2O + H+ + L-histidinol-phosphate => Phosphate + L-Histidinol (rxn02160; conditional)
  requires: Histidinol-phosphatase [alternative form] (EC 3.1.3.15) OR Histidinol-phosphatase (EC 3.1.3.15)
NAD + L-Histidinol <=> NADH + 3 H+ + L-Histidinal (rxn02159; conditional)
  requires: Histidinol dehydrogenase (EC 1.1.1.23) OR histidinol dehydrogenase (EC 1.1.1.23)
H2O + NAD + L-Histidinal => NADH + 3 H+ + L-Histidine (rxn00863; conditional)
  requires: Histidinol dehydrogenase (EC 1.1.1.23) OR histidinol dehydrogenase (EC 1.1.1.23)
Ergothioneine <=> (CH3)3N + Thiourocanic acid (rxn03331; gapfilling)
H2O + 4-Imidazolone-5-propanoate <=> Formylisoglutamine (rxn11596; gapfilling)
H2O2 + Hydantoin-propionate <=> H2O + O2 + 4-Imidazolone-5-propanoate (rxn14394; conditional)
H2O + Hydantoin-propionate <=> H+ + N-Carbamyl-L-glutamate (rxn03329; gapfilling)
CO2 + NH3 + L-Glutamate <=> H2O + 2 H+ + N-Carbamyl-L-glutamate (rxn00188; conditional)
Acetyl-CoA + Histamine <=> CoA + 2 H+ + 4-(beta-Acetylaminoethyl)imidazole (rxn01551; conditional)
S-Adenosyl-L-methionine + Histamine <=> S-Adenosyl-homocysteine + H+ + 3-Methylhistamine (rxn01554; conditional)
H2O + O2 + 3-Methylhistamine <=> NH3 + H2O2 + Methylimidazoleacetaldehyde (rxn03195; conditional)
H2O + NAD + Methylimidazoleacetaldehyde <=> NADH + 3 H+ + Methylimidazoleacetate (rxn03400; conditional)
H2O + ATP + PRPP + 4-Imidazoleacetate <=> ADP + Phosphate + PPi + 1-(5-Phosphoribosyl)imidazole-4-acetate (rxn02855; conditional)
H2O + 1-(5-Phosphoribosyl)imidazole-4-acetate <=> Phosphate + (1-Ribosylimidazole)-4-acetate (rxn03090; gapfilling)
H+ + Imidazole pyruvate <=> CO2 + Imidazole acetaldehyde (rxn03328; gapfilling)
NADH + 2 H+ + Imidazole pyruvate <=> NAD + Imidazole lactate (rxn03330; gapfilling)

These steps belong to the pathway Histidine metabolism.